methylenetetrahydrofolate dehydrogenase (NADP+) (EC 1.5.1.5): catalytic mechanism

Enzymes involved in tetrahydrofolate metabolism are of particular pharmaceutical interest, as their function is crucial for amino acid and DNA biosynthesis. In eukaryotes, the enzyme that performs this reaction occurs as a trifunctional enzyme that also has methylenetetrahydrofolate dehydrogenase (NADP+) (EC 1.5.1.5) and formate-tetrahydrofolate ligase (EC 6.3.4.3) activity. In some prokaryotes, it occurs as a bifunctional enzyme that also has dehydrogenase (EC 1.5.1.5) activity or formiminotetrahydrofolate cyclodeaminase (EC 4.3.1.4) activity. This particular entry represents the dehydrogenase activity. Although the human protein represented here is actually trifunctional, the representative PDB structure only contains the dehydrogenase (D) and cyclohydrolase (C) domains, which have an overlapping active site (as determined by chemical modification and kinetic studies).
Reference protein: C-1-tetrahydrofolate synthase, cytoplasmic, MTHFD1 (P11586) of Homo sapiens (Human)
Reaction: NADP(+) (CHEBI:18009) + 5,10-methylenetetrahydrofolate(2-) (CHEBI:12071) => NADH (CHEBI:16908) + (6R)-5,10-methenyltetrahydrofolate (CHEBI:57455)

Mechanism proposal 1 (rating 3 of 3): 5,10-methylene-tetrahydrofolate is converted to 5,10-methenyltetrahydrofolate. The mechanism involves hydride transfer from the substrate to NADP+.
Step 1. 
References: Structures of Three Inhibitor Complexes Provide Insight into the Reaction Mechanism of the Human Methylenetetrahydrofolate Dehydrogenase/Cyclohydrolase (PMID:10828945); Residues Involved in the Mechanism of the Bifunctional Methylenetetrahydrofolate Dehydrogenase-Cyclohydrolase. THE ROLES OF GLUTAMINE 100 AND ASPARTATE 125 (PMID:11904299); The 3-D structure of a folate-dependent dehydrogenase/cyclohydrolase bifunctional enzyme at 1.5 å resolution (PMID:9519408); Kinetic and Structural Analysis of Active Site Mutants of Monofunctional NAD-Dependent 5,10-Methylenetetrahydrofolate Dehydrogenase fromSaccharomyces cerevisiae† (PMID:16185084); Impact of Mutating the Key Residues of a Bifunctional 5,10-Methylenetetrahydrofolate Dehydrogenase-Cyclohydrolase fromEscherichia colion Its Activities (PMID:25988590)

Catalytic residues:
- Gln100 (Gln100 in PDB 1a4i chain A, CATH 3.40.50.10860): activator
- Lys56 (Lys56 in PDB 1a4i chain A, CATH 3.40.50.10860): activator
- Asp125 (Asp125 in PDB 1a4i chain A): electrostatic stabiliser
